Pathway figure: T-Cell Repertoire in Tumor Radiation: The Emerging Frontier as a Radiotherapy Biomarker
Paper: T-Cell Repertoire in Tumor Radiation: The Emerging Frontier as a Radiotherapy Biomarker. Constantin N. Baxevanis, et al. Cancers (Basel). 2022 Jun;14(11):2674. PMC9179913, F1
Possible Mus musculus genes, matched automatically to the figure's text: Loca1, Cgas, Irf3

Caption: RT-mediated STING pathway activation results in the initiation of the antitumor immune response. Schematic initiation of immune responses to RT-mediated tumor DNA damage takes place in the presence of the DNA sensor cyclic GMP-AMP synthase (cGAS) that detects double-stranded DNA (dsDNA) in the cytosol. Following cGAMP synthesis by the activated cGAS, STING is also activated by direct binding to cGAMP. STING then translocates from the endoplasmic reticulum to the Golgi apparatus where it binds to the TANK-binding kinase 1 (TBK1) and initiates signal phosphorylation processes that result in the phosphorylation and activation of the transcription factor IRF3. After an initial binding of IRF3 to the STING–TBK1 complex, IRF3 dissociates and translocates to the nucleus where it induces type I IFN production. Type I IFN (mainly IFN-α/β) signaling leads to activation of DC, which in turn activate CD8+ T cells (via presentation of tumor antigens released by the dying tumor cells) to mediate specific antitumor immune responses.
